Curated chemical-gene interactions, Comparative Toxicogenomics Database
Organism: Rattus norvegicus

The compound results in decreased expression of mRNA:
- Cyp11a1, Hsd3b1, Lhcgr, Nr5a1, Star (PMID 33862173)

The compound results in decreased activity of protein:
- Cyp11a1, Hsd3b1 (PMID 33862173)
- Nos1 (PMID 15464999)

Interactions in context:
- CALM1 protein inhibits the reaction [the compound results in decreased activity of NOS1 protein] (PMID 15464999)
- the compound inhibits the reaction [CALM1 protein binds to NOS1 protein] (PMID 15464999)
- the compound inhibits the reaction [LHB protein results in increased chemical synthesis of Androgens] (PMID 33862173)

Effects on cell and tissue processes:
- the compound inhibits the reaction [22-hydroxycholesterol results in increased androgen biosynthetic process], in Leydig Cells (PMID 33862173)
- the compound inhibits the reaction [8-Bromo Cyclic Adenosine Monophosphate results in increased androgen biosynthetic process], in Leydig Cells (PMID 33862173)
- the compound inhibits the reaction [Pregnenolone results in increased androgen biosynthetic process], in Leydig Cells (PMID 33862173)
- the compound results in increased negative regulation of androgen biosynthetic process, in Leydig Cells (PMID 33862173)

Compound: di-n-butyltin (MeSH C056189)
